YAE1 (Homo sapiens): relations recorded in Comparative Toxicogenomics Database

YAE1 is affected by (-)-epigallocatechin 3-gallate [PMID 22079256]; Didecyldimethylammonium [PMID 32763356]; Salinomycin [PMID 19682730]; acrylamide [PMID 32763439]; all-trans-retinoic acid [PMID 33167477]; atrazine [PMID 22378314]; bisphenol A [PMID 31601247]; copper(II) sulfate [PMID 19549813]; cylindrospermopsin [PMID 24921660]; dioxygen [PMID 24236059]; lead(0) [PMID 28903495]; leflunomide [PMID 28988120]; methylisothiazolinone [PMID 31629900]; paracetamol [PMID 21420995]; perfluorohexanesulfonic acid [PMID 25812627]; perfluorononanoic acid [PMID 25812627]; perfluorooctane-1-sulfonic acid [PMID 25812627]; potassium chromate [PMID 22079256]; quercetin [PMID 21632981]; urethane [PMID 28818685]; valproic acid [PMID 29154799].